RMDN1 (family with sequence similarity 82, member B)
Signalling relations curated in SPIKE. Organism: Homo sapiens.

Interacts with: H2AX (IP) [PMID 20000738]